Pyruvate Metabolism in an organism that the file does not name
Subsystem of OptFlux repository model iTT548, a genome-scale metabolic model of an organism that the file does not name. It holds 5 reactions and 2 genes.

reaction | equation | compartment | EC | gene rule | PMID
formate C-acetyltransferase | Pyruvate + Coenzyme A (CoA) → Acetyl-CoA + Formate | cytoplasm | 2.3.1.54 | - | -
acetaldehyde dehydrogenase | Nicotinamide adenine dinucleotide (NAD) + Coenzyme A (CoA) + Acetaldehyde ⇌ Hydron + Nicotinamide adenine dinucleotide (NADH) + Acetyl-CoA | cytoplasm | 1.2.1.10 | TTC0604 | -
phosphate acetyltransferase | Orthophosphate + Acetyl-CoA → Coenzyme A (CoA) + Acetyl phosphate | cytoplasm | 2.3.1.8 | - | - Closed in the default model.
acetate kinase | Adenosine 5'-diphosphate (ADP) + Acetyl phosphate → Adenosine 5'-triphosphate (ATP) + Acetate | cytoplasm | 2.7.2.1 | TTC0137 | - Closed in the default model.
formate hydrogenlyase | Formate → 2 Hydron + CO2 | cytoplasm | - | - | -